Pathway figure: Hepatitis C virus-induced inflammation
Paper: Hepatitis C: From inflammatory pathogenesis to anti-inflammatory/hepatoprotective therapy. Hu Li, et al. World J Gastroenterol. 2018 Dec 21;24(47):5297-5311. PMC6305530, Figure 1
Candidate Homo sapiens genes, from OCR of the figure and alias matching: NLRP3, TLR2, TLR8, TLR4, TLR3, TLR7, MYD88, IL16

Caption: Mechanisms of hepatitis C virus-induced inflammation. Hepatitis C virus (HCV) RNA triggers Toll-like receptor mediated nuclear factor (NF)-κB activation and inflammatory cytokine release, while HCV proteins mainly lead to oxidative and endoplasmic reticulum stress and potassium efflux, causing the Nod-like receptor pyrin domain containing inflammasome activation. The released inflammatory factors bind to their corresponding receptors and then directly induce NF-κB activation or indirectly lead to signalling pathway mediated downstream inflammatory response. HCV: Hepatitis C virus; ERS: Endoplasmic reticulum stress; AP-1: Activating protein-1; ASC: Apoptosis-associated speck-like protein containing CARD; DAMP: Damage associated molecular patterns; mtDNA: Mitochondrial DNA; MyD88: Myeloid differentiation factor 88; NLRP3: Nod-like receptor pyrin domain containing 3; ROS: Reactive oxygen species; vRNA: Viral RNA; TLR: Toll-like receptor; TNF-α: Tumor necrosis factor-α; IL: Interleukin.
